Reaction: UDP (MNXM1102128) + lipid A-core (MNXM1371858) + H(+) (MNXM1) = UDP-N-acetyl-alpha-D-glucosamine (MNXM1104529) + core oligosaccharide-lipid A (E. coli K-12 core type) (no GlcNAc) (MNXM1372374)
Mass and charge balanced.

The same reaction in each source database:
- ModelSEED: UDP-N-acetylglucosamine + core oligosaccharide-lipid A (E. coli K-12 core type) (no GlcNAc) = UDP + lipid A-core

Names: lipopolysaccharide N-acetylglucosaminyltransferase
EC numbers: 2.4.1.56 (lipopolysaccharide N-acetylglucosaminyltransferase)
Source identifiers: ModelSEED rxn46135
MetaNetX MNXR198452
